MNXR156103: 3 hydroxyacyl CoA dehydratase 3 hydroxy 9Z octadecenyl CoA

Reaction: S 3 hydroxy 9Z octadecenyl CoA = Trans cis octadeca 2 9 dienoyl CoA + H2O
Not balanced or not checked.
Compounds:
- S 3 hydroxy 9Z octadecenyl CoA (MNXM1091822; biggM:3hodecoa)
- Trans cis octadeca 2 9 dienoyl CoA (MNXM1093491; biggM:ode2coa)
- H2O (WATER; mnx:WATER), H2O, charge 0, SMILES [H]O[H]

The same reaction in each source database:
- BiGG ECOAH29 (3 hydroxyacyl CoA dehydratase 3 hydroxy 9Z octadecenyl CoA): H2O H2O + Trans cis octadeca 2 9 dienoyl CoA = S  3 hydroxy  9Z  octadecenyl CoA
